The Tetraspan Vesicle Membrane Protein (TVP) Family (TC 9.B.130)
============================================================

Transporter Classification Database family. Class 9: Incompletely Characterized Transport Systems; subclass 9.B: Putative transport proteins. Superfamily: Tetraspan Junctional Complex Protein or MARVEL (4JC) Superfamily.

Synaptoporins, synaptophysins, synaptogyrins and cellugyrins are homologous major membrane proteins in synaptic vesicles of animals. All have 4 TMSs, belong to the MARVEL domain superfamily in Pfam, and are called tetraspan vesicle membrane proteins (TVPs). They have cytoplasmically located end domains and are ubiquitous and abundant components of vesicles in most, if not all, cells of multicellular organisms (Hübner et al. 2002). They have been shown to form ion conducting ion channels (Woodbury 1995), but they also regulate various transport processes (Chang et al. 2021). They are subject to protein modification, e.g., phosphorylation, and are part of multimeric complexes. TVPs contribute to vesicle trafficking and membrane morphogenesis (Hübner et al. 2002).

TVP-containing vesicles shuttle between various membranous compartments and are localized in biosynthetic and endocytotic pathways. Based on gene organization and amino acid sequence similarities, TVPs can be grouped into three distinct families that are referred to as physins, gyrins, and secretory carrier-associated membrane proteins (SCAMPs). In mammals, synaptophysin, synaptoporin, pantophysin, and mitsugumin29 constitute the physins, synaptogyrin 1-4 the gyrins, and SCAMP1-5 the SCAMPs. Members of each family are cell-type-specifically synthesized, resulting in unique patterns of TVP coexpression and subcellular colocalization (Hübner et al. 2002).

TVP orthologs have been identified in most multicellular organisms, including diverse animal and plant species, but have not been detected in unicellular organisms. They are subject to protein modification, most notably to phosphorylation, and are part of multimeric complexes. TVPs contribute to vesicle trafficking and membrane morphogenesis (Hübner et al. 2002). Defects in these proteins may play a role in Schizophrenia.These proteins may function as part of the synaptic vesicle recycling machinery (Abraham et al. 2011).

Synaptobrevin II (sybII) is a key fusogenic molecule on synaptic vesicles (SVs); therefore, the active maintenance of both its conformation and location in sufficient numbers on this organelle is critical in both mediating and sustaining neurotransmitter release. Three proteins play key roles in the presentation, trafficking and retrieval of sybII during the fusion and endocytosis of SVs. The nerve terminal protein α-synuclein catalyses sybII entry into SNARE complexes, whereas the monomeric adaptor protein AP-180 is required for sybII retrieval during SV endocytosis. Overarching these events is the tetraspan SV protein synaptophysin, which is a major sybII interaction partner on the SV. Working models for the control of sybII traffic by synaptophysin and other Sybtraps (sybII trafficking partners) have been proposed, suggesting how dysfunction in sybII traffic may contribute to human diseases (Gordon and Cousin 2014).

Synaptophysin (syp) is a major integral membrane protein of secretory vesicles. Syp functions in synaptic vesicle cycling, endocytosis, and synaptic plasticity, and plays a role in the process of membrane fusion during Ca2+-triggered exocytosis. Syp resides on both large dense-core and small synaptic vesicles where it mediates catecholamine release from single vesicles of chromaffin cells with altered levels of syp and the related tetraspanner protein synaptogyrin (syg). Knocking out syp slightly reduced the frequency of vesicle fusion events below wild-type levels, but knocking out both syp and syg reduced the frequency two-fold. Knocking out both proteins stabilized initial fusion pores, promoted fusion pore closure (kiss-and-run), and reduced late-stage fusion pore expansion (Chang et al. 2021). Introduction of a syp construct lacking its C-terminal dynamin-binding domain in syp knock-outs increased the duration and fraction of kiss-and-run events, increased total catecholamine release per event, and reduced late-stage fusion pore expansion. Thus, syp and syg regulate dense-core vesicle function at multiple stages to initiate fusion, control the choice of mode between full fusion and kiss-and-run, and influence the dynamics of both initial and late-stage fusion pores. The transmembrane domain influences small initial fusion pores, and the C-terminal domain influences large late-stage fusion pores, possibly through an interaction with dynamin. These proteins influence fusion pores at multiple stages and control the choice between kiss-and-run and full fusion. The transmembrane domain influences the initial fusion pore, while the C-terminal domain influences later stages after fusion pore expansion (Chang et al. 2021).

Synaptic vesicle release is regulated by upwards of 30 proteins at the fusion complex, but disruption in any one of these components can have devastating consequences for neuronal communication. Aberrant molecular responses to calcium signaling at the pre-synaptic terminal affect vesicle trafficking, docking, fusion, and release (White and Stowell 2021). At the organismal level, this is reflected in disorders such as epilepsy, depression, and neurodegeneration. Synaptophysin (SYP) may function as a calcium sensor and a cholesterol-binding protein, and it may form ion channels across the phospholipid bilayer. The physiological relevance of SYP is readily apparent in its interaction with synaptobrevin (VAMP2), an integral element of the neuronal SNARE complex. SNAREs, soluble NSF attachment protein receptors, comprise a family of proteins essential for vesicle fusion. The complex formed by SYP and VAMP2 is thought to be involved in both trafficking to the pre-synaptic membrane as well as regulation of SNARE complex formation. Structural observations specifically implicate the SYP/VAMP2 complex in anchoring the SNARE assembly at the pre-synaptic membrane prior to vesicle fusion (White and Stowell 2021).